TRNA modification in Xylella fastidiosa (strain M23)

Class: tRNA modification

Member: tRNA-cytidine(32) 2-sulfurtransferase, gene ttcA (XfasM23_1661), UniProt B2I7H1, EC 2.8.1.-
  cytidine(32) in tRNA + S-sulfanyl-L-cysteinyl-[cysteine desulfurase] + AH2 + ATP => 2-thiocytidine(32) in tRNA + L-cysteinyl-[cysteine desulfurase] + A + AMP + diphosphate + H(+) [RHEA:57048]
  Cofactors: Mg(2+), [4Fe-4S] cluster
  Location: Cytoplasm
  Function: Catalyzes the ATP-dependent 2-thiolation of cytidine in position 32 of tRNA, to form 2-thiocytidine (s(2)C32). The sulfur atoms are provided by the cysteine/cysteine desulfurase (IscS) system.
  Evidence for the pathway: by sequence model
